Organism: Mycoplasmopsis synoviae (strain 53) (Mycoplasma synoviae)

Sub-pathway: glycine from L-serine
Step 1 of 1: Serine hydroxymethyltransferase, gene glyA (MS53_0305), UniProt Q4A6A3, EC 2.1.2.1
  (6R)-5,10-methylene-5,6,7,8-tetrahydrofolate + glycine + H2O = (6S)-5,6,7,8-tetrahydrofolate + L-serine [RHEA:15481]
  Cofactors: pyridoxal 5'-phosphate
  Location: Cytoplasm
  Function: Catalyzes the reversible interconversion of serine and glycine with tetrahydrofolate (THF) serving as the one-carbon carrier. This reaction serves as the major source of one-carbon groups required for the biosynthesis of purines, thymidylate, methionine, and other important biomolecules. Also exhibits THF-independent aldolase activity toward beta-hydroxyamino acids, producing glycine and aldehydes, via a retro-aldol mechanism.
  Evidence for the pathway: by sequence model

Pathway: glycine biosynthesis (amino-acid biosynthesis) in Mycoplasmopsis synoviae (strain 53) (Mycoplasma synoviae).
